Organism: Azoarcus olearius

Sub-pathway: succinate from succinyl-CoA (ligase route)
Step 1 of 1: Succinate--CoA ligase [ADP-forming] subunit beta, gene sucC (azo3333), UniProt A1KAU3, EC 6.2.1.5
  succinyl-CoA + ADP + phosphate => succinate + ATP + CoA [RHEA:17661]
  succinyl-CoA + GDP + phosphate => GTP + succinate + CoA [RHEA:22120]
  Cofactors: Mg(2+)
  Evidence for the pathway: by sequence model

Pathway: tricarboxylic acid cycle (carbohydrate metabolism) in Azoarcus olearius.
